Text mining of the figure suggests these Mus musculus genes: Pdzk1, Numb, Csl

Caption: Pathway alterations induced by MAP17 overexpression. MAP17 overexpression causes an increase in glucose uptake and Notch pathway activation. NUMB interaction with MAP17 allows for activation of the Notch pathway, while the increased glucose uptake together with the OXPHOS imbalance drives increased ROS production, changes to glycolytic metabolism, and activation of the AKT/PI3K pathway
Paper: Dr. Jekyll and Mr. Hyde: MAP17’s up-regulation, a crosspoint in cancer and inflammatory diseases. José M. García-Heredia, et al. Mol Cancer. 2018;17:80. PMC5896160, F4
Pathway figure: Pathway alterations induced by MAP17 overexpression
